# CCL22 (ABCD-1 / MDC)
Organism: Homo sapiens

Receptors in cell-cell communication lists:
CCR4 (C-C chemokine receptor type 4): listed by Kirouac 2010